Organism: Homo sapiens

Regulation collected from pathway and interaction resources:
1. JUN (Transcription factor Jun) induces transcription of [this gene product] [TransmiR; PMID 23546882, 27727250]
2. AGO2 (Protein argonaute-2) regulates transcription of [this gene product] [TransmiR; PMID 22849433]
3. GATA1 (Erythroid transcription factor) induces transcription of [this gene product] [ENCODE, TransmiR; PMID 18303114]
4. GATA4 (Transcription factor GATA-4) induces transcription of [this gene product] [TransmiR; PMID 20708014]
5. MYC (Myc proto-oncogene protein) represses transcription of [this gene product] [TransmiR; PMID 27825294]
6. NR1H4 (Bile acid receptor) induces transcription of [this gene product] [TransmiR; PMID 23519696]
7. PAX4 (Paired box protein Pax-4) represses transcription of [this gene product] [TransmiR; PMID 25151965]
8. POU2F1 (POU domain, class 2, transcription factor 1) induces transcription of [this gene product] [TransmiR; PMID 25937278]
9. RELA (Transcription factor p65) represses transcription of [this gene product] [TransmiR; PMID 25200074]
10. RUNX1 (Runt-related transcription factor 1) represses transcription of [this gene product] [TransmiR; PMID 26990877]
11. SMAD3 (SMAD family member 3) induces transcription of [this gene product] [TransmiR; PMID 18765229]
12. STAT3 (Signal transducer and activator of transcription 3) represses transcription of [this gene product] [TransmiR; PMID 23725032]
13. TAL1 (T-cell acute lymphocytic leukemia protein 1) induces transcription of [this gene product] [ENCODE, TransmiR; PMID 26990877]
14. TCF3 (Transcription factor E2-alpha) induces transcription of [this gene product] [TransmiR; PMID 21464222]

Target: hsa-miR-451a
Identifier: MIMAT0001631